DCSTAMP: pathway-derived functional interactions
Reactome functional interaction network. Organism: Homo sapiens.

DCSTAMP is functionally linked, without direction, to [same complex] CREB3.